6-hydroxymethyl-dihydropterin diphosphate biosynthesis I (MetaCyc pathway)

5 reactions in ModelSEED biochemistry, ordered through shared intermediates.

1. H2O + GTP => Formate + H+ + 7,8-Dihydroneopterin 3'-triphosphate
  GTP 7,8-8,9-dihydrolase, rxn00299; EC 3.5.4.16
2. H2O + 7,8-Dihydroneopterin 3'-triphosphate => PPi + H+ + Dihydroneopterin phosphate
  R04638, rxn03173; EC 3.6.1.-, 3.6.1.67; dG'0 -9.5 +/- 1.6 kcal/mol (dGPredictor)
3. H2O + Dihydroneopterin phosphate => Phosphate + Dihydroneopterin
  R04621, rxn03168; EC 3.6.1.-; dG'0 -3.6 +/- 0.3 kcal/mol (eQuilibrator)
4. Dihydroneopterin <=> Glycolaldehyde + 6-hydroxymethyl dihydropterin
  2-amino-4-hydroxy-6-(D-erythro-1,2,3-trihydroxypropyl)-7,8-dihydropteridine glycolaldehyde-lyase, rxn02504; EC 4.1.2.25
5. ATP + 6-hydroxymethyl dihydropterin <=> AMP + H+ + 2-Amino-4-hydroxy-6-hydroxymethyl-7-8-dihydropteridinediphosphate
  ATP:2-amino-4-hydroxy-6-hydroxymethyl-7,8-dihydropteridine 6'-pyrophosphotransferase, rxn02503; EC 2.7.6.3

Classes: 6-Hydroxymethyl-Dihydropterin Diphosphate Biosynthesis; Folate Biosynthesis; Vitamin Biosynthesis; Cofactor, Prosthetic Group, Electron Carrier, and Vitamin Biosynthesis

Contained in: superpathway of tetrahydrofolate biosynthesis; superpathway of tetrahydrofolate biosynthesis and salvage; superpathway of chorismate metabolism